Pathway figure: Pro-angiogenic Ca2+ toolkit in vascular endothelial cells
Paper: Endothelial Ca2+ Signaling, Angiogenesis and Vasculogenesis: Just What It Takes to Make a Blood Vessel. Francesco Moccia, et al. Int J Mol Sci. 2019 Aug;20(16):3962. PMC6721072, F1
Automatic matches of the figure's words to Homo sapiens gene names (unchecked): PLCG1, PLCB3, PLCB4, PLCB2, PLCB1, TRPC6, TRPC3, INSR, ORAI1, STIM1, TRPC4, TRPC1

Caption: The pro-angiogenic Ca2+ toolkit in vascular endothelial cells. Pro-angiogenic cues, such as growth factors and chemokines, bind to specific receptor tyrosine kinases (RTK) and Gq/11-protein Coupled Receptors (Gq/11PCR) thereby activating multiple phospholipase C (PLC) isoforms, which in turn cleave phosphatidylinositol 4,5-bisphosphate (PIP2) into inositol-1,4,5-trisphosphate (InsP3) and diacylglycerol (DAG). InsP3 triggers Ca2+ release from the endoplasmic reticulum (ER) through InsP3 receptors (InsP3R), while DAG stimulates extracellular Ca2+ entry through TRPC3 and TRPC6. However, the major Ca2+-entry pathway in vascular endothelial cells is provided by store-operated Ca2+ entry (SOCE), which is mainly mediated by the physical interaction between STIM1 and Orai1. In addition, SOCE may be sustained by the interplay among STIM1, Transient Receptor Potential (TRP) Canonical 1 (TRPC1) and TRPC4, with [] or without the involvement of Orai1. Endogenous Ca2+ release may also be sustained by ryanodine receptors (RyR, not shown) and by endolysosomal two-pore channel 1-2 (TPC1-2), which are gated by nicotinic acid adenine dinucleotide phosphate (NAADP). Multiple Ca2+-transporting systems maintain resting Ca2+ concentration and clear cytosolic Ca2+ after the pro-angiogenic signal. These include Sarco-Endoplasmic Reticulum Ca2+-ATPase 2a (SERCA2a), Plasma Membrane Ca2+-ATPase 1 (PMCA1) and PMCA4, and Na+/Ca2+ exchanger (NCX). Please, see the text for a more detailed description of how the endothelial Ca2+ toolkit is recruited by pro-angiogenic cues.
